Nanoparticle triggered autophagic cell death
Homo sapiens pathway, WikiPathways WP2509
Classified as: nanomaterial response pathway

Programmed cell death: autophagic cell death. Autophagy (self-eating) is a survival mechanism deployed by cells to cope with conditions of nutrient deprivation. However, unrestrained autophagy can result in genetically programmed cell death. Carbon nanotubes, PAMAMs, and iron oxide nanoparticles were reported to trigger autophagic cell death through the perturbation of the mTOR pathway, while gold nanoparticles may induce autophagy blockade through lysosomal impairment.

Interactions (the order is not curated; it follows the arrows of the diagram):
1. Insulin binds IR (INSR)
2. IR (INSR) leads to PI3k/AKT
3. PI3k/AKT inhibits (TCS-1 (TSC1), TCS-2 (TSC2))
4. (TCS-1 (TSC1), TCS-2 (TSC2)) inhibits mTORC1
5. mTORC1 inhibits (ULK1, ULK2)
6. (ULK1, ULK2) leads to PI3KCIII
7. PI3KCIII leads to (Ambra1, Beclin1 (BECN1), Atg14L, p150 (CHAF1A), PI3KCIII)
8. PI3KCIII leads to (UVRAG, Beclin1 (BECN1), Bif1 (SH3GLB1), p150 (CHAF1A), PI3KCIII)
9. (Ambra1, Beclin1 (BECN1), Atg14L, p150 (CHAF1A), PI3KCIII) leads to (ATG9 (ATG9B), VMP1)
10. (ATG9 (ATG9B), VMP1) leads to Autophagosome formation
11. (UVRAG, Beclin1 (BECN1), Bif1 (SH3GLB1), p150 (CHAF1A), PI3KCIII) leads to (ATG9 (ATG9B), VMP1)
12. Carbon nanotube inhibits PI3k/AKT
13. PAMAM inhibits PI3k/AKT
14. FeO NP inhibits PI3k/AKT
15. AMPK inhibits (TCS-1 (TSC1), TCS-2 (TSC2))
16. BCL-2 (BCL2) inhibits PI3KCIII
17. 3-MA inhibits PI3KCIII
18. ATG10 leads to (ATG12, ATG5, ATG16L (ATG16L1))
19. LC3-I (MAP1LC3A) leads to LC3-II (promoted by (ATG12, ATG5, ATG16L (ATG16L1)))

Also drawn, without a connecting line: (ATG3, ATG4 (ATG4A), ATG7); Au NP

Genes and proteins (27): INSR, INS, TSC1, BCL2, AMBRA1, ATG9B, VMP1, ATG10, ULK1, Carbon nanotube, TSC2, BECN1, ATG14, CHAF1A, UVRAG, SH3GLB1, MAP1LC3A, ATG3, ATG4A, ATG7, ATG12, ATG5, ATG16L1, Au NP, ULK2, PAMAM, FeO NP

Metabolites: 3-MA (PubChem-compound 1673)

Diagram labels: Lysosome impairment; Lysosome; Autophagolysosome; Autophagosome
Literature for components:
- Carbon nanotube: PMID 21593791
- Au NP: PMID 21974862
- PAMAM: PMID 19516051
- FeO NP: PMID 22098780
References:
- Andón FT et al. (2012) Programmed Cell Death: Molecular Mechanisms and Implications for Safety Assessment of Nanomaterials. Acc Chem Res. PMID 22720979
- Liu HL et al. (2011) A functionalized single-walled carbon nanotube-induced autophagic cell death in human lung cells through Akt-TSC2-mTOR signaling. Cell Death Dis. PMID 21593791
- Ma X et al. (2011) Gold nanoparticles induce autophagosome accumulation through size-dependent nanoparticle uptake and lysosome impairment. ACS Nano. PMID 21974862
- Li C et al. (2009) PAMAM nanoparticles promote acute lung injury by inducing autophagic cell death through the Akt-TSC2-mTOR signaling pathway. J Mol Cell Biol. PMID 19516051
- Khan MI et al. (2012) Induction of ROS, mitochondrial damage and autophagy in lung epithelial cancer cells by iron oxide nanoparticles. Biomaterials. PMID 22098780